MIRLET7D (microRNA let-7d)
Signalling relations curated in SPIKE. Organism: Homo sapiens.

- Member of: let-7 (family)
- Downstream: MIRLET7D inhibits (-) IGF2BP1 [Boyerinas 2008, PMID 18413726]
- Downstream: MIRLET7D inhibits (-) DICER1. Luciferase activity assay [Tokumaru 2008, PMID 18700235]
- Downstream: MIRLET7D inhibits (-) DRD3. quantitative RT-PCR [Chandrasekar 2009, PMID 19703567]